A KEGG ortholog group

Functional classification
* KEGG Orthology (KO) > Not Included in Pathway or Brite > Unclassified: metabolism > Energy metabolism

The ortholog described above: terminal oxidase small hydrophobic subunit
KEGG ortholog K16935
Symbol: doxE

Cross-references
* TC: 3.D.4.9

References
* Muller FH et al. Coupling of the pathway of sulphur oxidation to dioxygen reduction: characterization of a novel membrane-bound thiosulphate:quinone oxidoreductase. Mol Microbiol 53:1147-60 (2004) doi:10.1111/j.1365-2958.2004.04193.x
* Purschke WG et al. The terminal quinol oxidase of the hyperthermophilic archaeon Acidianus ambivalens exhibits a novel subunit structure and gene organization. J Bacteriol 179:1344-53 (1997) PMID:9023221
